GSK2656157
Mus musculus, Comparative Toxicogenomics Database, MeSH C000597302

Interactions in context:
- GSK2656157 inhibits the reaction [pegaspargase promotes the reaction [ATF3 protein binds to FGF21 promoter]] (PMID 38582373)
- GSK2656157 inhibits the reaction [Glucosamine results in increased expression of ATF4 mRNA] (PMID 30602124)
- GSK2656157 inhibits the reaction [Palmitic Acid results in increased expression of ATF4 mRNA] (PMID 36030031)
- GSK2656157 inhibits the reaction [Palmitic Acid results in increased expression of ATF4 protein] (PMID 36030031)
- GSK2656157 inhibits the reaction [pegaspargase promotes the reaction [ATF4 protein binds to FGF21 promoter]] (PMID 38582373)
- GSK2656157 inhibits the reaction [perfluorooctanoic acid results in increased expression of ATF4 protein] (PMID 32578922)
- GSK2656157 inhibits the reaction [Thapsigargin results in increased expression of ATF4 protein] (PMID 32578922)
- GSK2656157 inhibits the reaction [Palmitic Acid results in increased expression of DDIT3 mRNA] (PMID 36030031)
- GSK2656157 inhibits the reaction [Palmitic Acid results in increased expression of DDIT3 protein] (PMID 36030031)
- GSK2656157 inhibits the reaction [Glucosamine results in increased phosphorylation of EIF2S1 protein] (PMID 30602124)
- GSK2656157 inhibits the reaction [Palmitic Acid results in increased phosphorylation of EIF2S1 protein] (PMID 36030031)
- GSK2656157 inhibits the reaction [pegaspargase results in decreased expression of FGF21 protein] (PMID 38582373)
- GSK2656157 inhibits the reaction [Palmitic Acid results in decreased expression of FOXO1 mRNA] (PMID 36030031)
- GSK2656157 inhibits the reaction [Glucosamine results in increased expression of OSTN mRNA] (PMID 30602124)

Effects on cell and tissue processes:
- GSK2656157 inhibits the reaction [pegaspargase results in decreased cellular metabolic process], in Pancreas, Acinar Cells, Cell Line (PMID 38582373)
